beta-alanine
Type: small molecule
Organism: Homo sapiens
Identifier: CHEBI:16958

Targets:
- beta-alanine (small molecule) up-regulates the activity of GLRA1 by chemical activation. PMID 9009272
- beta-alanine (small molecule) up-regulates the activity of GlyR (protein family) by chemical activation. PMID 9009272